Reaction catalysed:
- butanal + NAD(+) + CoA = butanoyl-CoA + NADH + H(+)
- butanal + NADP(+) + CoA = butanoyl-CoA + NADPH + H(+)
Rhea reactions: butanal + NAD(+) + CoA = butanoyl-CoA + NADH + H(+) (RHEA:22968); butanal + NADP(+) + CoA = butanoyl-CoA + NADPH + H(+) (RHEA:22972)

This is EC 1.2.1.57, butanal dehydrogenase.
Class: Oxidoreductases (EC 1.-.-.-) > Acting on the aldehyde or oxo group of donors (EC 1.2.-.-) > With NAD(+) or NADP(+) as acceptor (EC 1.2.1.-)
Comments:
- Also acts on acetaldehyde, but more slowly.
